lysophosphatidylinositol 22:6
Type: small molecule
Organism: Homo sapiens
Identifier: CHEBI:138556

Targets:
lysophosphatidylinositol 22:6 (small molecule) up-regulates the activity of GPR55 by chemical activation. PMID 31160049